A biochemical reaction

Equation
Acetyl-CoA + 1-Alkyl-sn-glycero-3-phosphate <=> CoA + 2-Acetyl-1-alkyl-sn-glycero-3-phosphate

Compounds
* CoA (C00010, C21H36N7O16P3S)
* Acetyl-CoA (C00024, C23H38N7O17P3S)
* 2-Acetyl-1-alkyl-sn-glycero-3-phosphate (C01264, C5H10O7PR)
* 1-Alkyl-sn-glycero-3-phosphate (C03968, C3H8O6PR)

Substrate-product pairs
* CoA / Acetyl-CoA (RC00004)
* 2-Acetyl-1-alkyl-sn-glycero-3-phosphate / 1-Alkyl-sn-glycero-3-phosphate (RC00037)

Pathways
* Ether lipid metabolism (map00565)
* Metabolic pathways (map01100)

The reaction described above: acetyl-CoA:1-alkyl-sn-glycero-3-phosphate 2-O-acetyltransferase
KEGG reaction R03455

Enzymes
* alkylglycerophosphate 2-O-acetyltransferase (EC 2.3.1.105)

Cross-references
* RHEA: 18560
